MNXR147842: 3'-phosphoadenylylsulfate:amine N-sulfotransferase

Reaction: adenosine 3',5'-bisphosphate (MNXM1103458) + a sulfamate (MNXM732610) = 3'-phosphoadenylyl sulfate (MNXM1104555) + Amine (MNXM735856)
Not balanced or not checked.
Compounds:
- adenosine 3',5'-bisphosphate (MNXM1103458; chebi:58343), C10H11N5O10P2, charge -4, SMILES NC1=NC=NC2=C1N=CN2[C@@H]1O[C@H](COP(=O)([O-])[O-])[C@@H](OP(=O)([O-])[O-])[C@H]1O
- a sulfamate (MNXM732610; chebi:131822), H4NO3S*, charge -1, SMILES [H]N([*]([H])([H])[H])S(=O)(=O)[O-]
- 3'-phosphoadenylyl sulfate (MNXM1104555; chebi:58339), C10H11N5O13P2S, charge -4, SMILES NC1=NC=NC2=C1N=CN2[C@@H]1O[C@H](COP(=O)([O-])OS(=O)(=O)[O-])[C@@H](OP(=O)([O-])[O-])[C@H]1O
- Amine (MNXM735856; keggC:C00706), H5N*, charge 0, SMILES [H]N([H])[*]([H])([H])[H]
EC numbers: 2.8.2.3 (amine sulfotransferase)

The same reaction in each source database:
- KEGG R02809 (3'-phosphoadenylylsulfate:amine N-sulfotransferase): 3'-Phosphoadenylyl sulfate + Amine <=> Adenosine 3',5'-bisphosphate + Sulfamate
